Fluorodopa F 18 (USAN)
KEGG drug D04220
Also called: Fluorodopa F18 (TN)

[Properties]
- Formula: C9H10FNO4
- Exact mass: 214.0619
- Mol weight: 215.18

[Efficacy]
- Diagnostic aid (brain imaging), Radioactive agent

[Classification]
- Anatomical Therapeutic Chemical (ATC) classification > V VARIOUS > V09 DIAGNOSTIC RADIOPHARMACEUTICALS > V09I TUMOUR DETECTION > V09IX Other diagnostic radiopharmaceuticals for tumour detection > V09IX05 Fluorodopa (18F)
- New drug approvals in the USA [br08319.html] > New molecular entities and new therapeutic biological products
- New drug approvals in the USA, Europe and Japan [br08328.html] > Approval dates by FDA, EMA and PMDA

[Comment]
- for use in positron emission tomography (PET)
- ATC code: V09IX05
- Product: D04220<US>

[Cross-references]
- CAS: 92812-82-3
- PubChem: 47206166
- LigandBox: D04220
- NIKKAJI: J449.799F
